EC 1.12.99.2: coenzyme-M-7-mercaptoheptanoylthreonine-phosphate-heterodisulfide hydrogenase (BRENDA)
Class: Oxidoreductases > Acting on hydrogen as donor > With unknown physiological acceptors
deleted, this was a system comprising two enzymes and not a single enzyme, as was thought